Carotenoid biosynthesis in Phaeodactylum tricornutum CCAP 1055/1
Subsystem of iLB1027_lipid, a genome-scale metabolic model of Phaeodactylum tricornutum CCAP 1055/1. It holds 22 reactions and 18 genes.

reaction | equation | compartment | EC | gene rule | PMID
Phytoene synthase | 2 Geranylgeranyl diphosphate -> All-trans-Phytoene + 2 Diphosphate | chloroplast | - | PSY [Phatr3_EG02349] | -
Phytoene desaturase (1) | All-trans-Phytoene + Plastoquinone <-> All-trans-Phytofluene + Plastoquinol | chloroplast | - | PHATRDRAFT_35509 or PDS2 [PHATRDRAFT_55102] | -
Phytoene desaturase (2) | All-trans-Phytofluene + Plastoquinone <-> Plastoquinol + Zeta-Carotene | chloroplast | - | PHATRDRAFT_35509 or PDS2 [PHATRDRAFT_55102] | -
Neurosporene oxidoreductase | Neurosporene + O2 + Plastoquinol <-> 2 H2O + Lycopene + Plastoquinone | chloroplast | - | PHATRDRAFT_9040 | -
Lycopene cyclase (gamma-carotene producing) | Lycopene <-> Gamma-Carotene | chloroplast | 5.5.1.19 | PHATRDRAFT_8835 | -
Lycopene cyclase (beta-carotene producing) | Gamma-Carotene -> Beta-Carotene | chloroplast | - | PHATRDRAFT_8835 | -
Beta-carotene, NADH:oxygen 3-oxidoreductase (zeaxanthin forming) | Beta-Carotene + 2 H+ + 2 Nicotinamide adenine dinucleotide - reduced + 2 O2 -> 2 H2O + 2 Nicotinamide adenine dinucleotide + Zeaxanthin | chloroplast | - | PHATRDRAFT_34027 | -
Zeaxanthin epoxidase (NADPH) | H+ + Nicotinamide adenine dinucleotide phosphate - reduced + O2 + Zeaxanthin -> Antheraxanthin + H2O + Nicotinamide adenine dinucleotide phosphate | chloroplast | - | PHATRDRAFT_10970 or ZEP1 [PHATRDRAFT_45845] | -
Antheraxanthin epoxidase (NADPH) | Antheraxanthin + H+ + Nicotinamide adenine dinucleotide phosphate - reduced + O2 -> H2O + Nicotinamide adenine dinucleotide phosphate + Violaxanthin | chloroplast | - | PHATRDRAFT_10970 or ZEP1 [PHATRDRAFT_45845] | -
Neoxanthin synthase | Neoxanthin <-> Violaxanthin | chloroplast | - | - | -
Violaxanthin de-epoxidase | L-Ascorbate [thylakoid] + H+ [thylakoid] + Violaxanthin [chloroplast] -> Antheraxanthin [chloroplast] + Dehydroascorbate [thylakoid] + H2O [thylakoid] | several | - | PHATRDRAFT_51703 or PHATRDRAFT_36048 or VDL2 [PHATRDRAFT_45846] | -
Antheraxanthin de-epoxidase | Antheraxanthin [chloroplast] + L-Ascorbate [thylakoid] + H+ [thylakoid] -> Dehydroascorbate [thylakoid] + H2O [thylakoid] + Zeaxanthin [chloroplast] | several | - | PHATRDRAFT_51703 or PHATRDRAFT_36048 or VDL2 [PHATRDRAFT_45846] | -
Zeta-carotene desaturase | O2 + Plastoquinol + Zeta-Carotene <-> 2 H2O + Neurosporene + Plastoquinone | chloroplast | - | PHATRDRAFT_9040 | -
Zeta-carotene desaturase | 9,9-dicis-zeta-Carotene + 2 Plastoquinone -> 2 Plastoquinol + 7,9,7,9-tetracis-Lycopene | chloroplast | - | PHATRDRAFT_9040 | -
Prolycopene isomerase | 7,9,7,9-tetracis-Lycopene -> Lycopene | chloroplast | - | CRTISO2 [PHATRDRAFT_54826] or CRTISO4 [PHATRDRAFT_45243] or CRTISO3 [PHATRDRAFT_54842] or CRTISO5 [PHATRDRAFT_9210] or CRTISO1 [PHATRDRAFT_51868] | -
4-step phytoene desaturase | All-trans-Phytoene + 4 Plastoquinone -> Lycopene + 4 Plastoquinol | chloroplast | - | PHATRDRAFT_43904 | -
Phytoene:plastoquinone oxidoreductase | All-trans-Phytoene + 2 Plastoquinone -> 2 Plastoquinol + 9,15,9-tricis-zeta-Carotene | chloroplast | - | PHATRDRAFT_35509 or PDS2 [PHATRDRAFT_55102] | -
Zeta-carotene isomerase | 9,15,9-tricis-zeta-Carotene -> 9,9-dicis-zeta-Carotene | chloroplast | - | PHATRDRAFT_16955 | -
Fucoxanthin synthase | Acetyl-CoA + H+ + Nicotinamide adenine dinucleotide phosphate - reduced + Neoxanthin + O2 -> Coenzyme A + Fucoxanthin + H2O + Nicotinamide adenine dinucleotide phosphate | chloroplast | - | - | -
Diadinoxanthin synthase | Neoxanthin -> Diadinoxanthin + H2O | chloroplast | - | - | -
Diadinoxanthin de-epoxidase | L-Ascorbate [thylakoid] + Diadinoxanthin [chloroplast] + H+ [thylakoid] -> Dehydroascorbate [thylakoid] + N-octadecanoylsphinganine [chloroplast] + H2O [thylakoid] | several | - | PHATRDRAFT_51703 or PHATRDRAFT_36048 or VDL2 [PHATRDRAFT_45846] | -
Diatoxanthin epoxidase (NADPH) | N-octadecanoylsphinganine + H+ + Nicotinamide adenine dinucleotide phosphate - reduced + O2 -> Diadinoxanthin + H2O + Nicotinamide adenine dinucleotide phosphate | chloroplast | - | PHATRDRAFT_10970 or ZEP1 [PHATRDRAFT_45845] | -

Genes: PHATRDRAFT_8835, PHATRDRAFT_9040, PHATRDRAFT_35509, PDS2, PSY, PHATRDRAFT_16955, CRTISO2, CRTISO4, CRTISO3, CRTISO5, CRTISO1, PHATRDRAFT_43904, PHATRDRAFT_34027, PHATRDRAFT_10970, ZEP1, PHATRDRAFT_51703, PHATRDRAFT_36048, VDL2